Organism: Homo sapiens

Regulation collected from pathway and interaction resources:
- MAPKAPK2 (MAP kinase-activated protein kinase 2) activates [this gene product] [HPRD, HPRD-phos, PhosphoPoint, PhosphoSite, REACH, SIGNOR, Sparser, Wang, iPTMnet; PMID 12829704, 20068231, 18725535, 22792454]
- Signalling regulators without a cited paper, each activates [this gene product]: ABI1, ABI2, ARF1, ARHGAP10, BRK1, CYFIP2, ENAH, NCKAP1, WASF1, WASF3 [Wang]; CTTN, WAS, WASF2, WASL [KEGG, Wang]
- AR (Androgen receptor) regulates transcription of [this gene product] [HTRIdb; PMID 20610535]
- FOXP3 (Forkhead box protein P3) regulates transcription of [this gene product] [HTRIdb; PMID 20554955]
- hsa-miR-133a-3p targets the mRNA of [this gene product] [miRTarBase; PMID 22378351]
- hsa-miR-133b targets the mRNA of [this gene product] [miRTarBase; PMID 38069061]
- hsa-miR-22-3p targets the mRNA of [this gene product] [miRTarBase; PMID 22447776]
- Phosphorylation at Ser77 by MAPKAPK2 [HPRD, KEA, PhosphoSite, REACH, SIGNOR, Sparser; PMID 12829704, 20068231, 18725535, 22792454]
- Phosphorylation at Ser80 by MAPKAPK2 [HPRD, PhosphoSite]
- Binding partners, no direction known: ACTB [KEGG, Wang]; ACTR2 [HINT, HPRD, Wang; PMID 11721045, 11741539, 26496610, 26655834, 32548263, 32661131, 35271311]; ACTR3 [HINT, HPRD, Wang; PMID 26655834, 33961781, 11741539]; ACTR3B [HINT, IntAct, SPIKE; PMID 17353931, 33961781, 17145710]; ARPC1B [HINT, HPRD, Wang; PMID 11721045, 11741539, 20404198, 26655834, 32548263, 33961781]; ARPC2 [HINT, Wang; PMID 26655834, 35271311]; ARPC3 [HINT, Wang; PMID 23148219, 26655834, 33961781, 35271311]; ARPC4 [BioGRID, HINT, HPRD, Lit-BM-17, Wang; PMID 12451597, 11162547, 11721045, 11741539, 26655834, 32548263, 32661131, 33961781]

Intercellular roles and location: ecm, intracellular, ligand

Target: ARPC5
Identifier: O15511
Protein name: Actin-related protein 2/3 complex subunit 5